MIRLET7E: innate immunity interactions
Curated in InnateDB. Organism: Homo sapiens.

- CISH interacts with MIRLET7E (transcriptional regulation; MIRLET7E rna, CISH rna). enzymatic study, epithelial cell, biliary epithelial cell, PMID 19592657